# N-Acetyl-D-glucosamine 6-sulfate
KEGG compound C04132

## Properties
  Formula: C8H15NO9S
  Exact mass: 301.0468
  Mol weight: 301.27

## Reactions
  G13073 + H2O <=> G01391 + N-Acetyl-D-glucosamine 6-sulfate (R07810, EC 3.2.1.52)

## Cross-references
  PubChem: 6818
  ChEBI: 28132
  PDB-CCD: NGS[PDBj]
  NIKKAJI: J1.621.310A
